Nfkbib (MGI:MGI:104752)
GO-CAM causal activity model. Organism: Mus musculus.

Annotated activities:
- Nfkbib acts causally upstream of or within cellular response to lipopolysaccharide [direct assay: PMID 20060382]
- Nfkbib acts causally upstream of or within regulation of canonical NF-kappaB signal transduction (occurs in embryonic fibroblast) [genetic interaction: PMID 25220458]
- Nfkbib acts causally upstream of or within inflammatory response (occurs in embryonic fibroblast) [genetic interaction: PMID 25220458]